Reaction: Reduced acceptor (MNXM1102419) + 2 S-adenosyl-L-methionine (MNXM1363767) + 2,3-Bis-(O-phytanyl)-sn-glycero-phospholipid (MNXM1562545) = 2 5'-deoxyadenosine (MNXM1103313) + Macrocyclic archaeol phospholipid (MNXM1562547) + 2 L-methionine (MNXM738804) + Acceptor (MNXM8975)
Not balanced or not checked.
Compounds:
- Reduced acceptor (MNXM1102419; keggC:C00030)
- S-adenosyl-L-methionine (MNXM1363767; chebi:59789), C15H23N6O5S, charge 1, SMILES C[S+](CC[C@H]([NH3+])C(=O)[O-])C[C@H]1O[C@@H](N2C=NC3=C2N=CN=C3N)[C@H](O)[C@@H]1O
- 2,3-Bis-(O-phytanyl)-sn-glycero-phospholipid (MNXM1562545; keggC:C22634), C43H88O6P*, charge 0, SMILES [*]OP(=O)(O)OC[C@H](COCC[C@H](C)CCC[C@H](C)CCC[C@H](C)CCCC(C)C)OCC[C@H](C)CCC[C@H](C)CCC[C@H](C)CCCC(C)C
- 5'-deoxyadenosine (MNXM1103313; chebi:17319), C10H13N5O3, charge 0, SMILES C[C@H]1O[C@@H](N2C=NC3=C2N=CN=C3N)[C@H](O)[C@@H]1O
- Macrocyclic archaeol phospholipid (MNXM1562547; keggC:C22639), C43H86O6P*, charge 0, SMILES [*]OP(=O)(O)OC[C@@H]1COCC[C@H](C)CCC[C@H](C)CCC[C@H](C)CCC[C@H](C)CC[C@@H](C)CCC[C@@H](C)CCC[C@@H](C)CCC[C@@H](C)CCO1
- L-methionine (MNXM738804; chebi:57844), C5H11NO2S, charge 0, SMILES CSCC[C@H]([NH3+])C(=O)[O-]
- Acceptor (MNXM8975; keggC:C00028)

The same reaction in each source database:
- KEGG: 2,3-Bis-(O-phytanyl)-sn-glycero-phospholipid + 2 S-Adenosyl-L-methionine + Reduced acceptor <=> Macrocyclic archaeol phospholipid + 2 L-Methionine + 2 5'-Deoxyadenosine + Acceptor

Names: a 2,3-bis-O-phytanyl-sn-glycero-phospholipid:S-adenosyl-L-methionine,acceptor oxidoreductase (cyclyzing); tetraether lipid synthase
EC numbers: 1.21.98.5 (tetraether lipid synthase)
Source identifiers: KEGG R13131
MetaNetX MNXR199187
